Ligand: mec-9
Organism: Caenorhabditis elegans

Receptors in cell-cell communication lists:
- mec-10 (Degenerin mec-10): listed by Armingol 2022; Mechanosensory mechanism; ecm-component; ECM protein to DEG/ENaC channel (receptor of ECM mec proteins); literature supported
- mec-4 (Degenerin mec-4): listed by Armingol 2022; Mechanosensory mechanism; ecm-component; ECM protein to DEG/ENaC channel (receptor of ECM mec proteins); literature supported